Pathway figure: Biosynthesis and structure of CL
Paper: Cardiolipin-Dependent Formation of Mitochondrial Respiratory Supercomplexes. Eugenia Mileykovskaya, et al. Chem Phys Lipids. ;179:42-48. PMC3947694, F1
Text mining of the figure suggests these Homo sapiens genes: MATN1, PGS1, SLC25A1, ZBTB18, PGP

Caption: Biosynthesis and structure of CL. The pathway, genes (red) and gene products responsible for CL synthesis in yeast mitochondria are shown (; ). The pathway in higher eukaryotes is essentially the same and is carried out by homologous genes and gene products. The CLD1 gene product (CL specific deacylase) initiates the remodeling of CL fatty acid chain composition in yeast by forming monolyso-CL (); higher eukaryotes utilize multiple deacylases (). The TAZ gene product in both yeast and mammalian cells is responsible for completing the remodeling of nascent CL by transferring fatty acids to monolyso-CL from other phospholipids (). The result is highly unsaturated forms of CL as represented by one of the structures found in yeast and mammalian cells. The (*) in red indicates the three chiral centers of naturally occurring CLs; carbon of the central glycerol is only a chiral center if the two adjacent phosphatidyl moieties have different fatty acid compositions. The glycerol backbone (green) is indicated. The lower figure depicts the hydrogen-bonding between the central free hydroxyl of CL and the phosphate residues creating a proton sink in the lipid bilayer and raising the pKa of one phosphate near neutrality (). DAG denotes the diacylglycerol lipid domain.
